Reaction class: C2c-C5a:N1c+*-*+O5a:N1b+N2a-N1b+N1a; N2a-N1a:*-*:C2c-C5a
KEGG reaction class RC00735 (atom-type changes at the reaction centre, the different atoms and the matched atoms)

[Substrate-product pairs]
* L-Citrulline / NG,NG-Dimethyl-L-arginine

[Reactions]
* NG,NG-Dimethyl-L-arginine + H2O <=> Dimethylamine + L-Citrulline (R02513)
